Organism: Saccharomyces cerevisiae (strain ATCC 204508 / S288c) (Baker's yeast)

Member: Phosphatidylethanolamine N-methyltransferase, gene CHO2 (YGR157W), UniProt P05374, EC 2.1.1.17
  a 1,2-diacyl-sn-glycero-3-phosphoethanolamine + S-adenosyl-L-methionine = a 1,2-diacyl-sn-glycero-3-phospho-N-methylethanolamine + S-adenosyl-L-homocysteine + H(+) [RHEA:11164] PMID:2198947, PMID:22001639, PMID:2445736, PMID:2684666
  Location: Endoplasmic reticulum membrane; Multi-pass membrane protein
  Evidence for the pathway: curator inference (PMID:2445736, PMID:3066687)
Member: Phosphatidyl-N-methylethanolamine N-methyltransferase, gene OPI3 (YJR073C), UniProt P05375, EC 2.1.1.17, 2.1.1.71
  a 1,2-diacyl-sn-glycero-3-phosphoethanolamine + S-adenosyl-L-methionine = a 1,2-diacyl-sn-glycero-3-phospho-N-methylethanolamine + S-adenosyl-L-homocysteine + H(+) [RHEA:11164] PMID:22001639, PMID:2445736, PMID:2684666
  a 1,2-diacyl-sn-glycero-3-phospho-N-methylethanolamine + S-adenosyl-L-methionine = a 1,2-diacyl-sn-glycero-3-phospho-N,N-dimethylethanolamine + S-adenosyl-L-homocysteine + H(+) [RHEA:32735] PMID:2198947, PMID:22001639, PMID:2445736, PMID:2684666
  a 1,2-diacyl-sn-glycero-3-phospho-N,N-dimethylethanolamine + S-adenosyl-L-methionine = a 1,2-diacyl-sn-glycero-3-phosphocholine + S-adenosyl-L-homocysteine + H(+) [RHEA:32739] PMID:2198947, PMID:22001639, PMID:2445736, PMID:2684666
  Location: Endoplasmic reticulum membrane; Multi-pass membrane protein. Mitochondrion membrane; Multi-pass membrane protein
  Evidence for the pathway: curator inference (PMID:6337128)

Sub-pathway: phosphocholine from choline
Step 1 of 1: Choline kinase, gene CKI1 (YLR133W), UniProt P20485, EC 2.7.1.32
  choline + ATP => phosphocholine + ADP + H(+) [RHEA:12837] PMID:10329685, PMID:2536698, PMID:9506987
  ethanolamine + ATP => phosphoethanolamine + ADP + H(+) [RHEA:13069] PMID:10329685, PMID:2536698
  Cofactors: Mg(2+)
  Location: Cytoplasm
  Evidence for the pathway: curator inference (PMID:11078727)

Sub-pathway: phosphatidylcholine from phosphocholine
Step 1 of 2: Choline-phosphate cytidylyltransferase, gene PCT1 (YGR202C), UniProt P13259, EC 2.7.7.15
  phosphocholine + CTP + H(+) => CDP-choline + diphosphate [RHEA:18997] PMID:2826147
  Location: Membrane
  Function: Catalyzes the key rate-limiting step in the CDP-choline pathway for phosphatidylcholine biosynthesis.
  Evidence for the pathway: curator inference (PMID:2826147)
Step 2 of 2: Cholinephosphotransferase 1, gene CPT1 (YNL130C), UniProt P17898, EC 2.7.8.2
  CDP-choline + a 1,2-diacyl-sn-glycerol => a 1,2-diacyl-sn-glycero-3-phosphocholine + CMP + H(+) [RHEA:32939] PMID:15225629, PMID:1847919
  CDP-N,N-dimethylethanolamine + a 1,2-diacyl-sn-glycerol => a 1,2-diacyl-sn-glycero-3-phospho-N,N-dimethylethanolamine + CMP + H(+) [RHEA:33775] PMID:1847919
  Cofactors: Mg(2+)
  Regulation: Requires a divalent cation activator, and is inhibited by CMP. Activated by phospholipids, especially phosphatidylcholine.
  Location: Microsome membrane; Multi-pass membrane protein. Endoplasmic reticulum membrane; Multi-pass membrane protein. Mitochondrion outer membrane; Multi-pass membrane protein
  Function: Catalyzes the final step in the CDP-choline route leading to phosphatidylcholin (PC). Preferentially uses CDP-monomethylethanolamine as aminoalcohol substrate. Shows highest activity toward di- and mono-unsaturated diacylglycerol species as lipid substrates. The CDP-choline pathway only contributes to net PC synthesis if exogenous choline is present. In its absence, this pathway recycles choline from PC turnover and may contribute to maintaining the proper PC species composition.
Step 2 of 2: Choline/ethanolaminephosphotransferase 1, gene EPT1 (YHR123W), UniProt P22140, EC 2.7.8.1, 2.7.8.2
  CDP-ethanolamine + a 1,2-diacyl-sn-glycerol = a 1,2-diacyl-sn-glycero-3-phosphoethanolamine + CMP + H(+) [RHEA:32943] PMID:15225629, PMID:1847919
  CDP-choline + a 1,2-diacyl-sn-glycerol = a 1,2-diacyl-sn-glycero-3-phosphocholine + CMP + H(+) [RHEA:32939] PMID:15225629, PMID:1847919
  CDP-N-methylethanolamine + a 1,2-diacyl-sn-glycerol => a 1,2-diacyl-sn-glycero-3-phospho-N-methylethanolamine + CMP + H(+) [RHEA:33771] PMID:1847919
  CDP-N,N-dimethylethanolamine + a 1,2-diacyl-sn-glycerol => a 1,2-diacyl-sn-glycero-3-phospho-N,N-dimethylethanolamine + CMP + H(+) [RHEA:33775] PMID:1847919
  1,2-di-(9Z-octadecenoyl)-glycerol + CDP-choline => 1,2-di-(9Z-octadecenoyl)-sn-glycero-3-phosphocholine + CMP + H(+) [RHEA:44288] PMID:1847919
  1,2-di-(9Z-octadecenoyl)-glycerol + CDP-ethanolamine => 1,2-di-(9Z-octadecenoyl)-sn-glycero-3-phosphoethanolamine + CMP + H(+) [RHEA:44292] PMID:1847919
  Cofactors: Mg(2+)
  Regulation: Requires a divalent cation activator, and is inhibited by CMP. Activated by phospholipids, especially phosphatidylcholine.
  Location: Golgi apparatus membrane; Multi-pass membrane protein
  Function: Catalyzes the final step in the CDP-ethanolamine route leading to phosphatidylethanolamine (PE). Can also catalyze the formation of phosphatidylcholine (PC) from CDP-choline, but does not substantially contribute to PC biosynthesis. Preferentially uses CDP-dimethylethanolamine and CDP-propanolamine as aminoalcohol substrates. Shows highest activity toward di-unsaturated diacylglycerol species as lipid substrates. The CDP-ethanolamine pathway may play a role in maintaining the proper PE species distribution.

Pathway: phosphatidylcholine biosynthesis (phospholipid metabolism) in Saccharomyces cerevisiae (strain ATCC 204508 / S288c) (Baker's yeast).
